Curated chemical-gene interactions, Comparative Toxicogenomics Database
Organism: Mus musculus

The compound results in increased expression of mRNA:
- Atg10, Atg12, Bag3, Ctsb, Hspb8, Lamp2, Map1lc3b, Mcoln1, Ppargc1a, Tpp1, Zkscan3 (PMID 30335591)
- Atg5, Becn1, Map1lc3a, Sqstm1 (PMID 23851366)

The compound affects the localization of protein:
- Foxo1 (PMID 23851366)
- Tfeb (PMID 30335591)

The compound results in increased cleavage of protein:
- Map1lc3b (PMID 29486218)

The compound results in decreased phosphorylation of protein:
- Rps6kb1 (PMID 29486218)

The compound results in decreased expression of protein:
- Sqstm1 (PMID 29486218)

Interactions in context:
- TFEB affects the reaction [the compound results in increased expression of CTSB mRNA] (PMID 30335591)
- the compound inhibits the reaction [[Probenecid co-treated with 1-Methyl-4-phenyl-1,2,3,6-tetrahydropyridine] results in decreased expression of GFAP protein] (PMID 25064079)
- TFEB affects the reaction [the compound results in increased expression of LAMP2 mRNA] (PMID 30335591)
- TFEB affects the reaction [the compound results in increased expression of MAP1LC3B mRNA] (PMID 30335591)
- TFEB affects the reaction [the compound results in increased expression of MCOLN1 mRNA] (PMID 30335591)
- the compound inhibits the reaction [[Probenecid co-treated with 1-Methyl-4-phenyl-1,2,3,6-tetrahydropyridine] results in decreased expression of OCLN protein] (PMID 25064079)
- TFEB affects the reaction [the compound results in increased expression of PPARGC1A mRNA] (PMID 30335591)
- PPP3CB affects the reaction [the compound affects the localization of TFEB protein] (PMID 30335591)
- the compound inhibits the reaction [Cholesterol inhibits the reaction [Cadmium Chloride results in increased cleavage of RPS6KB1 protein]] (PMID 29486218)
- the compound inhibits the reaction [Cholesterol results in increased phosphorylation of RPS6KB1 protein] (PMID 29486218)
- the compound inhibits the reaction [Dronabinol results in increased phosphorylation of RPS6KB1 protein] (PMID 32773031)
- the compound inhibits the reaction [[Probenecid co-treated with 1-Methyl-4-phenyl-1,2,3,6-tetrahydropyridine] results in decreased expression of SLC2A1 protein] (PMID 25064079)
- the compound inhibits the reaction [[Probenecid co-treated with 1-Methyl-4-phenyl-1,2,3,6-tetrahydropyridine] results in decreased expression of SLC6A3 protein] (PMID 25064079)
- TFEB affects the reaction [the compound results in increased expression of SQSTM1 mRNA] (PMID 30335591)
- the compound inhibits the reaction [Dronabinol results in increased expression of SQSTM1 protein] (PMID 32773031)
- Cyclosporine inhibits the reaction [the compound affects the localization of TFEB protein] (PMID 30335591)
- TFEB affects the reaction [the compound results in increased expression of TPP1 mRNA] (PMID 30335591)
- the compound inhibits the reaction [[Probenecid co-treated with 1-Methyl-4-phenyl-1,2,3,6-tetrahydropyridine] results in decreased expression of TJP1 protein] (PMID 25064079)
- the compound inhibits the reaction [Dronabinol results in increased phosphorylation of ULK1 protein] (PMID 32773031)

Effects on cell and tissue processes:
- [lipopolysaccharide, Escherichia coli O111 B4 affects carbohydrate metabolic process] which results in increased abundance of the compound, in Colon (PMID 38729284)
- the compound inhibits the reaction [[Probenecid co-treated with 1-Methyl-4-phenyl-1,2,3,6-tetrahydropyridine] results in increased microglial cell activation], in Putamen (PMID 25064079)
- the compound inhibits the reaction [[Probenecid co-treated with 1-Methyl-4-phenyl-1,2,3,6-tetrahydropyridine] results in increased microglial cell activation], in Pars Compacta (PMID 25064079)
- [the compound results in increased positive regulation of autophagy] which results in increased degradation of SOD1 protein mutant form, in Motor Neurons, Cell Line (PMID 23851366)
- the compound inhibits the reaction [Cadmium Chloride promotes the reaction [Cholesterol results in increased positive regulation of cholesterol storage]], in Liver, Hepatocytes (PMID 29486218)
- the compound inhibits the reaction [Cadmium Chloride results in increased positive regulation of cholesterol storage], in Liver, Hepatocytes (PMID 29486218)
- the compound inhibits the reaction [Cholesterol results in increased positive regulation of cholesterol storage], in Liver, Hepatocytes (PMID 29486218)
- the compound inhibits the reaction [Cadmium Chloride promotes the reaction [Cholesterol results in increased positive regulation of sequestering of triglyceride]], in Liver, Hepatocytes (PMID 29486218)
- the compound inhibits the reaction [Cadmium Chloride results in increased positive regulation of sequestering of triglyceride], in Liver, Hepatocytes (PMID 29486218)
- the compound inhibits the reaction [Cholesterol results in increased positive regulation of sequestering of triglyceride], in Liver, Hepatocytes (PMID 29486218)
- the compound affects regulation of lysosomal membrane permeability, in Motor Neurons, Hybrid Cells, Cell Line, Lysosomes (PMID 30335591)

Compound: Trehalose (MeSH D014199)
